dihydrolipoamide dehydrogenase 3 LPD-3 (lpd3, PA4829)

Organism: Pseudomonas aeruginosa PAO1
Location: Cytoplasmic
General function: oxidation-reduction process, cell redox homeostasis
Specific function: dihydrolipoyl dehydrogenase activity, oxidoreductase activity, flavin adenine dinucleotide binding, oxidoreductase activity, acting on a sulfur group of donors, NAD(P) as acceptor

Reactions
glycine + a tetrahydrofolate + NAD + => a 5,10-methylene-tetrahydrofolate + ammonium + CO 2 + NADH
pyruvate + coenzyme A + NAD + => acetyl-CoA + CO 2 + NADH
pyruvate + lipoamide => S-acetyldihydrolipoamide + CO 2
acetyl-CoA + dihydrolipoamide <= S-acetyldihydrolipoamide + coenzyme A
2-oxoglutarate + coenzyme A + NAD + => succinyl-CoA + CO 2 + NADH
a [glycine-cleavage complex H protein] N6-aminomethyldihydrolipoyl-L-lysine + a tetrahydrofolate <=> a [glycine-cleavage complex H protein] N6-dihydrolipoyl-L-lysine + a 5,10-methylene-tetrahydrofolate + ammonium
glycine + a [glycine-cleavage complex H protein] N6-lipoyl-L-lysine + H + <=> a [glycine-cleavage complex H protein] N6-aminomethyldihydrolipoyl-L-lysine + CO 2
succinyl-lipoate + coenzyme A => succinyl-CoA + DIHYDROLIPOYL-OXO-GLUT-E2
2-oxoglutarate + a [2-oxoglutarate dehydrogenase E2 protein] N6-lipoyl-L-lysine + H + => a [2-oxoglutarate dehydrogenase E2 protein] N6- S-succinyldihydrolipoyl-L-lysine + CO 2
glycine + a tetrahydrofolate + NAD+ => a 5,10-methylene-tetrahydrofolate + ammonium + CO2 + NADH
pyruvate + coenzyme A + NAD+ => acetyl-CoA + CO2 + NADH
pyruvate + lipoamide => S-acetyldihydrolipoamide + CO2
2-oxoglutarate + coenzyme A + NAD+ => succinyl-CoA + CO2 + NADH
glycine + a [glycine-cleavage complex H protein] N6-lipoyl-L-lysine + H+ <=> a [glycine-cleavage complex H protein] N6-aminomethyldihydrolipoyl-L-lysine + CO2
2-oxoglutarate + a [2-oxoglutarate dehydrogenase E2 protein] N6-lipoyl-L-lysine + H+ => a [2-oxoglutarate dehydrogenase E2 protein] N6-S-succinyldihydrolipoyl-L-lysine + CO2

Gene Ontology
Function: dihydrolipoyl dehydrogenase activity; oxidoreductase activity; flavin adenine dinucleotide binding; oxidoreductase activity, acting on a sulfur group of donors, NAD(P) as acceptor
Process: oxidation-reduction process; cell redox homeostasis